1-deoxypentalenate (cpd23962) in ModelSEED biochemistry

formula C15H21O2, charge -1, mass 234.0; SMILES C[C@@H]1CC[C@H]2C(C(=O)[O-])=C[C@@H]3CC(C)(C)C[C@@]132; InChIKey DCFDRCCHOOORSB-DSKWVYQCSA-M

Synonyms: (1R,3aR,5aS,8aS)-1,7,7-trimethyl-1,2,3,3a,5a,6,7,8-octahydrocyclopenta[c]pentalene-4-carboxylate; 1-deoxypentalenic acid

MetaCyc CPD-13618; ChEBI 68650

Formed in:
- NADPH + O2 + Pentalen-13-al => H2O + NADP + 1-deoxypentalenate (rxn23080, EC 1.14.13.-)
- O2 + H+ + Pentalen-13-al + 2 Reduced-ferredoxins <=> H2O + 1-deoxypentalenate + 2 Oxidized-ferredoxins (rxn41624)
Consumed in:
- O2 + 2-Oxoglutarate + 1-deoxypentalenate => CO2 + Succinate + 11beta-hydroxy-1-deoxypentalenate (rxn23079, EC 1.14.11.-, 1.14.11.35)
- NADPH + O2 + H+ + 1-deoxypentalenate => H2O + NADP + pentalenate (rxn27008, EC 1.14.13.-)
- O2 + 2 H+ + 1-deoxypentalenate + 2 Reduced-ferredoxins <=> H2O + pentalenate + 2 Oxidized-ferredoxins (rxn46700, EC 1.14.15.11)
- O2 + 2 H+ + 1-deoxypentalenate + reduced 2[4Fe-4S]-[ferredoxin] <=> H2O + pentalenate + oxidized 2[4Fe-4S]-[ferredoxin] (rxn50279)